MNXR202290: reaction in the MetaNetX namespace

Reaction: (2E)-decenoyl-[ACP] (MNXM1091250) + glycine (MNXM29) + H2O (WATER) = holo-[ACP] (MNXM1091285) + (3R)-3-[(carboxylmethyl)amino]decanoate (MNXM745250)
Not balanced or not checked.
Compounds:
- (2E)-decenoyl-[ACP] (MNXM1091250; rheaG:9639)
- glycine (MNXM29; chebi:57305), C2H5NO2, charge 0, SMILES [NH3+]CC(=O)[O-]
- H2O (WATER; mnx:WATER), H2O, charge 0, SMILES [H]O[H]
- holo-[ACP] (MNXM1091285; rheaG:9685)
- (3R)-3-[(carboxylmethyl)amino]decanoate (MNXM745250; chebi:194341), C12H22NO4, charge -1, SMILES CCCCCCC[C@H](CC(=O)[O-])[NH2+]CC(=O)[O-]

The same reaction in each source database:
- Rhea 75543: (3R)-3-[(carboxylmethyl)amino]decanoate + holo-[ACP] + H(+) = (2E)-decenoyl-[ACP] + glycine + H2O
